Module: Menaquinone biosynthesis, futalosine pathway
KEGG module M00930
Type: Pathway module

[Reaction steps]
1) Chorismate => 3-[(1-Carboxyvinyl)oxy]benzoate. Chorismate <=> 3-[(1-Carboxyvinyl)oxy]benzoate + H2O (R10666, EC 4.2.1.151); catalysed by chorismate dehydratase (mqnA, K11782).
2) 3-[(1-Carboxyvinyl)oxy]benzoate => 6-Amino-6-deoxyfutalosine. S-Adenosyl-L-methionine + 3-[(1-Carboxyvinyl)oxy]benzoate + H2O <=> 6-Amino-6-deoxyfutalosine + L-Methionine + HCO3- (R10667, EC 2.5.1.120); catalysed by aminodeoxyfutalosine synthase (mqnE, K18285).
3) 6-Amino-6-deoxyfutalosine => Futalosine. 6-Amino-6-deoxyfutalosine + H2O <=> Futalosine + Ammonia (R10695, EC 3.5.4.40); catalysed by aminodeoxyfutalosine deaminase (add, K18286), aminodeoxyfutalosine deaminase (mqnX, K20810).
4) Futalosine => Dehypoxanthine futalosine. Futalosine + H2O <=> Dehypoxanthine futalosine + Hypoxanthine (R08587, EC 3.2.2.26); catalysed by futalosine hydrolase (mqnB, K11783).
5) Dehypoxanthine futalosine => Cyclic dehypoxanthine futalosine. Dehypoxanthine futalosine + S-Adenosyl-L-methionine <=> Cyclic dehypoxanthine futalosine + 5'-Deoxyadenosine + L-Methionine (R08588, EC 1.21.98.1); catalysed by cyclic dehypoxanthinyl futalosine synthase (mqnC, K11784).
6) Cyclic dehypoxanthine futalosine => 1,4-Dihydroxy-6-naphthoate. Cyclic dehypoxanthine futalosine <=> 1,4-Dihydroxy-6-naphthoate + Glycerone (R08589, EC 4.1.99.29, 1.14.-.-); catalysed by 5,8-dihydroxy-2-naphthoate synthase (mqnD, K11785).

[Required orthologs, block by block]
1) chorismate dehydratase (mqnA, K11782)
2) aminodeoxyfutalosine synthase (mqnE, K18285)
3) aminodeoxyfutalosine deaminase (add, K18286) or aminodeoxyfutalosine deaminase (mqnX, K20810)
4) futalosine hydrolase (mqnB, K11783)
5) cyclic dehypoxanthinyl futalosine synthase (mqnC, K11784)
6) 5,8-dihydroxy-2-naphthoate synthase (mqnD, K11785)

[Logical definition]
K11782 K18285 (K18286,K20810) K11783 K11784 K11785

[Pathways]
  Ubiquinone and other terpenoid-quinone biosynthesis (map00130)
  Metabolic pathways (map01100)
  Biosynthesis of cofactors (map01240)
